Organism: Brucella melitensis biotype 2 (strain ATCC 23457)

Sub-pathway: malonyl-CoA from acetyl-CoA
Step 1 of 1: Acetyl-coenzyme A carboxylase carboxyl transferase subunit alpha, gene accA (BMEA_A2092), UniProt C0RFS3, EC 2.1.3.15
  N(6)-carboxybiotinyl-L-lysyl-[protein] + acetyl-CoA = N(6)-biotinyl-L-lysyl-[protein] + malonyl-CoA [RHEA:54728]
  Location: Cytoplasm
  Function: Component of the acetyl coenzyme A carboxylase (ACC) complex. First, biotin carboxylase catalyzes the carboxylation of biotin on its carrier protein (BCCP) and then the CO(2) group is transferred by the carboxyltransferase to acetyl-CoA to form malonyl-CoA.
  Evidence for the pathway: by sequence model
Step 1 of 1: Acetyl-coenzyme A carboxylase carboxyl transferase subunit beta, gene accD (BMEA_A2167), UniProt C0RFZ1, EC 2.1.3.15
  N(6)-carboxybiotinyl-L-lysyl-[protein] + acetyl-CoA = N(6)-biotinyl-L-lysyl-[protein] + malonyl-CoA [RHEA:54728]
  Location: Cytoplasm
  Evidence for the pathway: by sequence model

Pathway: malonyl-CoA biosynthesis (lipid metabolism) in Brucella melitensis biotype 2 (strain ATCC 23457).
